Catsper1au Rnu1a1 PMID:29042633
Organism: Mus musculus
Type: Gene Ontology causal activity model
Gene products: Catsper1au, Rnu1a1

Other statements:
- Catsper1au
- Catsper1au (active in nucleus) [direct assay: PMID 29042633]
- Rnu1a1
- Rnu1a1 (active in nucleus) [direct assay: PMID 29042633]
- nucleus